The ubiquitin-proteasome pathway
The tumor proteasome as a novel target for gold(III) complexes: implications for breast cancer therapy. Vesna Milacic, et al. Coord Chem Rev. ;253(11-12):1649-1660. PMC2675785, F3

The ubiquitin-proteasome pathway. A target protein degraded by the ubiquitin-proteasome pathway is first covalently modified by multiple ubiquitin (Ub) molecules in a three-stepped, highly regulated enzymatic process involving an Ub-activating (E1), Ub-conjugating (E2), and the Ub-ligating (E3) enzymes. The ubiquitinated protein is then escorted to the 26S proteasome, recognized by the 19S cap, de-ubiquitinated and then degraded by the catalytic 20S core into oligopeptides. The ubiquitin molecules are released and recycled.

Text mining of the figure suggests these Homo sapiens genes: SMC3, APRT, MFAP1, ATP8A2, PSMA1, PSMA2, PSMA3, PSMA4, PSMA5, PSMA6, PSMA7, PSMA8, PSMB1, PSMB10, PSMB2, PSMB3, PSMB4, PSMB5, PSMB6, PSMB7, PSMB8, PSMB9, PSMC1, PSMC2, PSMC3, PSMC4, PSMC5, PSMC6, PSMD1, PSMD10, PSMD11, PSMD12, PSMD13, PSMD14, PSMD2, PSMD3, PSMD4, PSMD5, PSMD6, PSMD7, PSMD8, PSMD9, PSME1, PSME2, PSME3, PSMF1, SEM1, USP5, CTAA1, LNPEP, SERPINB6, HACD1, CAP1, SORBS1, BRD4, CAP2
